# PGR, progesterone receptor (Homo sapiens)

Lipid-related gene in the LIPID MAPS Proteome Database (LMP000602). Gene ID 5241. UniProt P06401.

Synonyms: NR3C3; PR
Alternate names: progesterone receptor; nuclear receptor subfamily 3 group C member 3
Map Location: 11q22-q23
Summary: This gene encodes a member of the steroid receptor superfamily. The encoded protein mediates the physiological effects of progesterone, which plays a central role in reproductive events associated with the establishment and maintenance of pregnancy. This gene uses two distinct promotors and translation start sites in the first exon to produce two isoforms, A and B. The two isoforms are identical except for the additional 165 amino acids found in the N-terminus of isoform B and mediate their own response genes and physiologic effects with little overlap. [provided by RefSeq, Jan 2011]
Function: Isoform 4: Increases mitochondrial membrane potential and cellular respiration upon stimulation by progesterone.
Function: Isoform A
Function: The steroid hormones and their receptors are involved in the regulation of eukaryotic gene expression and affect cellular proliferation and differentiation in target tissues. Progesterone receptor isoform B (PRB) is involved activation of c-SRC/MAPK signaling on hormone stimulation.
Ptm: Palmitoylated by ZDHHC7 and ZDHHC21. Palmitoylation is required for plasma membrane targeting and for rapid intracellular signaling via ERK and AKT kinases and cAMP generation.
Ptm: Phosphorylated on multiple serine sites. Several of these sites are hormone-dependent. Phosphorylation on Ser-294 occurs preferentially on isoform B, is highly hormone-dependent and modulates ubiquitination and sumoylation on Lys-388. Phosphorylation on Ser-102 and Ser-345 also requires induction by hormone. Basal phosphorylation on Ser-81, Ser-162, Ser-190 and Ser-400 is increased in response to progesterone and can be phosphorylated in vitro by the CDK2-A1 complex. Increased levels of phosphorylation on Ser-400 also in the presence of EGF, heregulin, IGF, PMA and FBS. Phosphorylation at this site by CDK2 is ligand-independent, and increases nuclear translocation and transcriptional activity. Phosphorylation at Ser-162 and Ser-294, but not at Ser-190, is impaired during the G(2)/M phase of the cell cycle. Phosphorylation on Ser-345 by ERK1/2 MAPK is required for interaction with SP1. {ECO
Ptm: Sumoylation is hormone-dependent and represses transcriptional activity. Sumoylation on all three sites is enhanced by PIAS3. Desumoylated by SENP1. Sumoylation on Lys-388, the main site of sumoylation, is repressed by ubiquitination on the same site, and modulated by phosphorylation at Ser-294. {ECO
Ptm: Ubiquitination is hormone-dependent and represses sumoylation on the same site. Promoted by MAPK-mediated phosphorylation on Ser-294. {ECO
Similarity: Belongs to the nuclear hormone receptor family. NR3 subfamily.
Similarity: Contains 1 nuclear receptor DNA-binding domain.
Subcellular Location: Isoform 4: Mitochondrion outer membrane .
Subcellular Location: Isoform A
Subcellular Location: Nucleus. Cytoplasm. Note=Nucleoplasmic shuttling is both homone- and cell cycle-dependent. On hormone stimulation, retained in the cytoplasm in the G(1) and G(2)/M phases.
Subunit: Interacts with SMARD1 and UNC45A. Interacts with CUEDC2; the interaction promotes ubiquitination, decreases sumoylation, and repesses transcriptional activity. Interacts with PIAS3; the interaction promotes sumoylation of PR in a hormone-dependent manner, inhibits DNA-binding, and alters nuclear export. Interacts with SP1; the interaction requires ligand-induced phosphorylation on Ser-345 by ERK1/2 MAPK. Interacts with PRMT2. {ECO
KEGG pathways: Oocyte meiosis; Progesterone-mediated oocyte maturation
GO function: DNA binding (TAS); enzyme binding (IPI); ligand-activated sequence-specific DNA binding RNA polymerase II transcription factor activity (IEA); receptor binding (IPI); RNA polymerase II core promoter proximal region sequence-specific DNA binding (IDA); RNA polymerase II core promoter proximal region sequence-specific DNA binding transcription factor activity involved in positive regulation of transcription (IDA); steroid binding (IEA); steroid hormone receptor activity (TAS); zinc ion binding (IEA)
GO process: cell-cell signaling (TAS); epithelial cell maturation (IEA); gene expression (TAS); negative regulation of gene expression (IEP); ovulation from ovarian follicle (IEA); positive regulation of transcription from RNA polymerase II promoter (IDA); progesterone receptor signaling pathway (IEA); regulation of epithelial cell proliferation (IEA); signal transduction (TAS); tertiary branching involved in mammary gland duct morphogenesis (IEA); transcription initiation from RNA polymerase II promoter (TAS)
GO component: mitochondrial outer membrane (IEA); nucleoplasm (TAS)
Domains: Nuclear hormone receptor, ligand-binding; Nuclear hormone receptor, ligand-binding, core; Progesterone receptor; Steroid hormone receptor; Zinc finger, NHR/GATA-type; Zinc finger, nuclear hormone receptor-type